Type: synthetic organic, approved drug

Targets:
1. DAT [SLC6A3] (inhibitor, inhibition, non-selective; pKi 5.4; human; PMID 9537821)
2. NET [SLC6A2] (inhibitor, inhibition, non-selective; pKi 5.6; human; PMID 9537821)
3. SERT [SLC6A4] (inhibitor, inhibition, non-selective; pKi 6.8; human; PMID 9537821)

Ligand: trimipramine